Pathway: CDP-diacylglycerol degradation
Organism: Helicobacter pylori (strain J99 / ATCC 700824) (Campylobacter pylori J99)

Class: Phospholipid metabolism

Sub-pathway: phosphatidate from CDP-diacylglycerol
Step 1 of 1: CDP-diacylglycerol pyrophosphatase, gene cdh (jhp_0805), UniProt Q9ZKX9, EC 3.6.1.26
  a CDP-1,2-diacyl-sn-glycerol + H2O = a 1,2-diacyl-sn-glycero-3-phosphate + CMP + 2 H(+) [RHEA:15221]
  Location: Cell inner membrane; Single-pass membrane protein
